Tomm20: innate immunity interactions
Curated in InnateDB. Organism: Mus musculus.

- Eed physically associates with Tomm20 (physical association). coimmunoprecipitation, stem cell, embryo, PMID 24457600